Causal activity model. Organism: Mus musculus, Homo sapiens.

1. activity of Ext2 [direct assay: PMID 18337501]
   is causally upstream of or within, positive effect (+) step 2 (gene expression) [direct assay: PMID 18337501]
2. gene expression
   input: Ndst1 [PMID 18337501]
3. activity of Ext2 [direct assay: PMID 18337501]
   is causally upstream of or within, positive effect (+) sulfation [direct assay: PMID 18337501] (heparan sulfate sulfation)
4. activity of Ext1 [direct assay: PMID 18337501]
   is causally upstream of or within, negative effect (-) sulfation [direct assay: PMID 18337501] (heparan sulfate sulfation)
5. protein binding, enabled by Ext2 [physical interaction: PMID 18337501]
   input: Ndst1 [PMID 18337501]
6. activity of Ext2 [direct assay: PMID 18337501]
   is causally upstream of or within, positive effect (+) step 7 (protein N-linked glycosylation) [direct assay: PMID 18337501]
7. protein N-linked glycosylation
   input: Ndst1 [PMID 18337501]
8. heparan sulfate N-sulfotransferase activity, enabled by NDST1 [direct assay: PMID 18337501]
Other statements:
- Ext2
- Ndst1
- gene expression
- molecular_function

Gene products: Ext1, Ext2, NDST1, Ndst1

Model: Mouse Ext1 PMID:18337501